trans-resveratrol + O2 = 3,5-dihydroxybenzaldehyde + 4-hydroxybenzaldehyde
Rhea reaction RHEA:73735

Left side:
- trans-resveratrol: CHEBI:45713; formula C14H12O3, charge 0; SMILES Oc1ccc(/C=C/c2cc(O)cc(O)c2)cc1
- O2 [dioxygen]: CHEBI:15379; formula O2, charge 0; SMILES O=O
Right side:
- 3,5-dihydroxybenzaldehyde: CHEBI:50204; formula C7H6O3, charge 0; SMILES O=Cc1cc(O)cc(O)c1
- 4-hydroxybenzaldehyde: CHEBI:17597; formula C7H6O2, charge 0; SMILES O=Cc1ccc(O)cc1
Reaction SMILES (left to right): OC1=CC=C(/C=C/C2=CC(O)=CC(O)=C2)C=C1.O=O>>[H]C(=O)C1=CC(O)=CC(O)=C1.[H]C(=O)C1=CC=C(O)C=C1
Status: approved, chemically balanced.
Cross-references: MetaCyc RXN-11899

Enzymes curated in Swiss-Prot (6 proteins, 6 organisms):
- Aspergillus fumigatus (strain ATCC MYA-4609 / CBS 101355 / FGSC A1100 / Af293) (Neosartorya fumigata): rco1, Resveratrol cleavage oxygenase 1 (Q4W9H1; physiological direction left-to-right; experimental; PMID:21073977)
- Botrytis cinerea (strain B05.10) (Noble rot fungus) (Botryotinia fuckeliana): rco1, Resveratrol cleavage oxygenase 1 (A0A384JIP2; physiological direction left-to-right; experimental; PMID:21073977)
- Chaetomium globosum (strain ATCC 6205 / CBS 148.51 / DSM 1962 / NBRC 6347 / NRRL 1970) (Soil fungus): rco1, Resveratrol cleavage oxygenase 1 (Q2HHS4; physiological direction left-to-right; experimental; PMID:21073977)
- Moesziomyces aphidis (Pseudozyma aphidis): PaG_05861, Aromatic dioxygenase PaG_05861 (W3VHW6; physiological direction left-to-right; experimental; PMID:40747015)
- Mycosarcoma maydis (Corn smut fungus) (Ustilago maydis): RCO1, Resveratrol cleavage oxygenase 1 (A0A0D1E6L2; physiological direction left-to-right; experimental; PMID:21073977)
- Neurospora crassa (strain ATCC 24698 / 74-OR23-1A / CBS 708.71 / DSM 1257 / FGSC 987): cao-1, Carotenoid cleavage oxygenase 1 (Q7S860; physiological direction left-to-right; experimental; PMID:23893079, PMID:28493664)

Literature: PMID:23893079, PMID:28493664, PMID:21073977
